RHEA:12689: mycothione reductase

Enzyme classification: EC 1.8.1.15, mycothione reductase
Equation: 2 mycothiol + NAD(+) = mycothione + NADH + H(+)
Left side:
- 2 x mycothiol: CHEBI:16768; formula C17H30N2O12S, charge 0; SMILES CC(=O)N[C@@H](CS)C(=O)N[C@H]1[C@@H](O[C@@H]2[C@H](O)[C@H](O)[C@@H](O)[C@H](O)[C@H]2O)O[C@H](CO)[C@@H](O)[C@@H]1O
- NAD(+) [NAD(1−)]: CHEBI:57540; formula C21H26N7O14P2, charge -1; SMILES NC(=O)c1ccc[n+]([C@@H]2O[C@H](COP(=O)([O-])OP(=O)([O-])OC[C@H]3O[C@@H](n4cnc5c(N)ncnc54)[C@H](O)[C@@H]3O)[C@@H](O)[C@H]2O)c1
Right side:
- mycothione: CHEBI:16086; formula C34H58N4O24S2, charge 0; SMILES CC(=O)N[C@@H](CSSC[C@H](NC(C)=O)C(=O)N[C@H]1[C@@H](O[C@@H]2[C@H](O)[C@H](O)[C@@H](O)[C@H](O)[C@H]2O)O[C@H](CO)[C@@H](O)[C@@H]1O)C(=O)N[C@H]1[C@@H](O[C@@H]2[C@H](O)[C@H](O)[C@@H](O)[C@H](O)[C@H]2O)O[C@H](CO)[C@@H](O)[C@@H]1O
- NADH [NADH(2−)]: CHEBI:57945; formula C21H27N7O14P2, charge -2; SMILES NC(=O)C1=CN([C@@H]2O[C@H](COP(=O)([O-])OP(=O)([O-])OC[C@H]3O[C@@H](n4cnc5c(N)ncnc54)[C@H](O)[C@@H]3O)[C@@H](O)[C@H]2O)C=CC1
- H(+) [hydron]: CHEBI:15378; formula H, charge 1; SMILES [H+]
Reaction SMILES (left to right): CC(=O)N[C@@H](CS)C(=O)N[C@H]1[C@@H](O[C@@H]2[C@H](O)[C@H](O)[C@@H](O)[C@H](O)[C@H]2O)O[C@H](CO)[C@@H](O)[C@@H]1O.CC(=O)N[C@@H](CS)C(=O)N[C@H]1[C@@H](O[C@@H]2[C@H](O)[C@H](O)[C@@H](O)[C@H](O)[C@H]2O)O[C@H](CO)[C@@H](O)[C@@H]1O.NC(=O)C1=CC=C[N+]([C@@H]2O[C@H](COP(=O)([O-])OP(=O)([O-])OC[C@H]3O[C@@H](N4C=NC5=C4N=CN=C5N)[C@H](O)[C@@H]3O)[C@@H](O)[C@H]2O)=C1>>CC(=O)N[C@@H](CSSC[C@H](NC(C)=O)C(=O)N[C@H]1[C@@H](O[C@@H]2[C@H](O)[C@H](O)[C@@H](O)[C@H](O)[C@H]2O)O[C@H](CO)[C@@H](O)[C@@H]1O)C(=O)N[C@H]1[C@@H](O[C@@H]2[C@H](O)[C@H](O)[C@@H](O)[C@H](O)[C@H]2O)O[C@H](CO)[C@@H](O)[C@@H]1O.NC(=O)C1=CN([C@@H]2O[C@H](COP(=O)([O-])OP(=O)([O-])OC[C@H]3O[C@@H](N4C=NC5=C4N=CN=C5N)[C@H](O)[C@@H]3O)[C@@H](O)[C@H]2O)C=CC1.[H+]
Status: approved, chemically balanced.
Cross-references: MetaCyc 1.8.1.15-RXN; KEGG R05715

Enzymes curated in Swiss-Prot (2 proteins, 2 organisms):
- Mycobacterium tuberculosis (strain ATCC 25618 / H37Rv): mtr, Mycothione reductase (P9WHH3; experimental; PMID:10512639)
- Mycobacterium tuberculosis (strain CDC 1551 / Oshkosh): mtr, Mycothione reductase (P9WHH2)

Literature: PMID:11318633, PMID:10512639
